Reaction: (R,S)-Stylopine + S-Adenosyl-L-methionine <-> S-Adenosyl-L-homocysteine + (R,S)-N-Methylstylopine (SABIO-RK)

Eschscholzia californica: enzyme (EC 2.1.1.122).
  - (R,S)-Stylopine + S-Adenosyl-L-methionine => S-Adenosyl-L-homocysteine + (R,S)-N-Methylstylopine; rate law Allosteric feedback inhibition; recombinant; pH 7.5, 37 °C; concentration(S-Adenosyl-L-methionine) 8.2e-05 M, Km((R,S)-Stylopine) 4e-05 ± 1.4e-05 M, concentration((R,S)-Stylopine) 1e-06 to 0.0005 M, kcat 0.3 ± 0.08 s^-1, Ki((R,S)-Stylopine) 0.000261 ± 0.00011 M, Vmax 7.5e-09 ± 1.7e-09 katal g^-1, kcat/Km((R,S)-Stylopine) 7500 M^-1 s^-1
  - (R,S)-Stylopine + S-Adenosyl-L-methionine => S-Adenosyl-L-homocysteine + (R,S)-N-Methylstylopine; rate law Michaelis-Menten; recombinant; pH 7.5, 37 °C; Km(S-Adenosyl-L-methionine) 3.2e-05 ± 9e-06 M, Vmax 1.03e-08 ± 1e-09 katal g^-1, kcat 0.5 ± 0.05 s^-1, kcat/Km(S-Adenosyl-L-methionine) 1.562e+04 M^-1 s^-1, concentration(S-Adenosyl-L-methionine) 0 to 0.00013 M
Papaver bracteatum: enzyme (EC 2.1.1.122).
  - (R,S)-Stylopine + S-Adenosyl-L-methionine => S-Adenosyl-L-homocysteine + (R,S)-N-Methylstylopine; rate law Allosteric feedback inhibition; recombinant; pH 7.5, 37 °C; Km((R,S)-Stylopine) 2e-06 ± 4e-07 M, concentration(S-Adenosyl-L-methionine) 8.2e-05 M, kcat 0.001 ± 3.9e-05 s^-1, Vmax 1.6e-11 ± 9e-13 katal g^-1, concentration((R,S)-Stylopine) 1e-06 to 0.0005 M, kcat/Km((R,S)-Stylopine) 500 M^-1 s^-1, Ki((R,S)-Stylopine) 0.001254 ± 0.000488 M